AmeF regulon
Escherichia coli K-12 MG1655, RegulonDB 14.5

Encoded by: ameF
Also called: aMEF
Regulator type: small RNA
Targets: 2 genes (2 activated, 0 repressed, 0 both)
Sequences: binding site in capitals, flanks in lower case

Regulated transcription units and genes:
- mazEF: mazE, antitoxin of the MazF-MazE toxin-antitoxin system MazE; mazF, endoribonuclease toxin MazF
    activator, site ggtgccggatGTTATCGACGCGCGTCGGTTGCACGGGAGTTAGGCCGAAATTTGCTCGTATCTACAATGTAGATTGATATATACTGTATCTACATATGATAGCGGTTTGAGGAAAGGGTTATGATCCACAGTAGCGTAAAGCGTTGGGGAAATTCACCGGCGGTGCGGATCCCGGCTACGTTAATGCAGGCGCTCAATCTGAATATTGATGATGAAGTGAAGATTGACCTGGTGGATGGCAAATTAATTATTGAGCCAGTGCGTAAAGAGCCCGTATTTACGCTTGCTGAACTGGTCAACGACATCACGCCGGAAAACCTCCACGAGAATATCGACTGGGGAGAGCCGAAAGATAAGGAAGTCTGGTAATGGTAAGCCGATACGTACCCGATATGGGCGATCTGATTTGggttgatttt at 89.0 from the first gene; weak evidence (inferred from mutant phenotype). PMID 35012340
